Candidate Homo sapiens genes, from OCR of the figure and alias matching: CCR3, IL5RA, JAK2
Candidate Mus musculus genes, from OCR of the figure and alias matching: Ccr3, Il5ra, Jak2, Siglecf

Caption: Intracellular signaling of FIP1L1/PDGFRα+ (F/P) cells. FIP1L1/PDGFRα+ (F/P) primary mouse eosinophils express up-regulated IL-5Rα and FIP1L1/PDGFRα activates the JAK2/STAT5 pathway. The CCR3/ERK1/2 signaling pathway may be amplified by FIP1L1/PDGFRα expression []. Up-regulated expressions of α4 integrin and Siglec-F were observed in FIP1L1/PDGFRα+murine eosinophils []. FIP1L1/PDGFRα synergizes with SCF stimulation via c-kit to activate Akt signaling in mouse mast cells. Eosinophils and mast cells also express c-kit and IL-5Rα, respectively.
Paper: FIP1L1/PDGFRα-Associated Systemic Mastocytosis. Yoshiyuki Yamada, et al. Int Arch Allergy Immunol. 2010 Jun;152(Suppl 1):101-105. PMC2917731, F1
Pathway figure: Intracellular signaling of FIP1L1/PDGFRA+ (F/P) cells
